Candidate Homo sapiens genes, from OCR of the figure and alias matching: TLR4, TREM1, MYD88

Caption: Mechanisms of action of eCIRP in hemorrhagic shock. Damaged vessels are unable to deliver blood to tissue due to hemorrhage. The loss of perfusion and resultant hypoxemia result in ischemic damage to cells. Due to hypoxemia, cellular metabolism shifts to anaerobic metabolism via glycolysis which leads to increasing lactate production. The accumulation of lactate creates an acidotic environment, causing further cell damage. The accumulation of these factors results in cell death by varying mechanisms including apoptosis, necrosis, and necroptosis. As a result of cell death, the cell membrane is disrupted, and intracellular CIRP is released into the extracellular space, becoming eCIRP, as shown in the top right. During the shock state, blood flow is shunted towards vital organs. eCIRP, now in systemic circulation, will also be shunted towards these organs, causing increased inflammation. eCIRP will bind to TLR4 and triggering receptor expressed on myeloid cells (TREM1) receptors on both tissue and circulating macrophages, demonstrated in the bottom left. As a result of this binding, the macrophage will release pro-inflammatory cytokines into circulation, worsening inflammation in the already ischemic tissues. A detailed image shown in the bottom right illustrates eCIRP acting on TLR4/MyD88 and inducing damage to the mitochondria, causing an increase in cytosolic DNA. This cytosolic DNA via the cGAS pathway activates stimulator of interferon genes (STING) on the endoplasmic reticulum membrane. This results in an increase in pIRF, a transcription factor responsible for increasing expression of type I IFNs. The activation of this pathway increases the release of type I IFNs into the circulation. These pathways collectively lead to inflammation and injury in hemorrhagic shock
Paper: Extracellular Cold-Inducible RNA-Binding Protein and Hemorrhagic Shock: Mechanisms and Therapeutics. Naureen Rashid, et al. Biomedicines. 2025 Jan;13(1). PMC11759867, F1
Pathway figure: Action of eCIRP in hemorrhagic shock
